Glycerophospholipid metabolism in Staphylococcus aureus (strain USA300 / TCH1516)

Class: Membrane lipid metabolism

Member: Glycerol-3-phosphate dehydrogenase [NAD(P)+], gene gpsA (USA300HOU_1411), UniProt A8Z453, EC 1.1.1.94
  dihydroxyacetone phosphate + NADH + H(+) => sn-glycerol 3-phosphate + NAD(+) [RHEA:11092]
  dihydroxyacetone phosphate + NADPH + H(+) => sn-glycerol 3-phosphate + NADP(+) [RHEA:11096]
  Location: Cytoplasm
  Evidence for the pathway: by sequence model
Member: Heptaprenylglyceryl phosphate synthase, gene pcrB (USA300HOU_1907), UniProt A8Z2S0, EC 2.5.1.n9
  sn-glycerol 1-phosphate + all-trans-heptaprenyl diphosphate = 3-heptaprenyl-sn-glycero-1-phosphate + diphosphate [RHEA:33495]
  Cofactors: Mg(2+)
  Evidence for the pathway: by sequence model
